PELP1 (proline, glutamate and leucine rich protein 1)
Signalling relations curated in SPIKE. Organism: Homo sapiens.

- Upstream: ATM regulates (effect not stated) PELP1 by phosphorylation [Matsuoka 2007, PMID 17525332]
- Interacts with: SMN2 [PMID 19928837]; SMAD9 (Y2H) [PMID 15231748]; TOM1L1 (Y2H) [PMID 16169070]; ESR2 [PMID 12415108]; BAG6 (Y2H) [PMID 16169070]; AIRE (IP) [PMID 20085707]; DDX21 (IP) [PMID 17353931]; COIL [PMID 19928837]; MAP4K4 [PMID 14743216]; NFKB2 [PMID 14743216]